Caption: The role of cofactors in the biosynthesis of resveratrol. a Metabolic network graph connecting metabolites, genes, and reactions with fluxes during resveratrol biosynthesis. The highlighted circles represent metabolites with high connectivity in the model. ACCOA acetyl-CoA, AKG 2-oxoglutarate, GLU glutamate, PI phosphate, PPI diphosphate. b Cofactors that participated in resveratrol biosynthesis pathway based on GSMM. Three modules represent the shikimate pathway (purple), phenylpropanoid pathway (blue), and the malonyl-CoA synthesis pathway (green), respectively. Dashed arrows indicate the pathways that are not listed in detail. Red arrows indicate the flow changes in response to increasing resveratrol production from 0.0073 to 0.02 mmol/gDW/h. Green/red circles: metabolites in cytosol/mitochondria, orange circles: cofactors. PPP pathway pentose phosphate pathway, EMP pathway glycolysis pathway, e4p d-erythrose 4-phosphate, pep phosphoenol pyruvate, 3ddah7p 2-dehydro-3-deoxy-d-arabino-heptonate 7-phosphate, dqt 3-dehydroquinate, dhsk 3-dehydroshikimate, sme shikimate, sme3p shikimate 3-phosphate, 3psme 5-O-(1-carboxyvinyl)-3-phosphoshikimate, chor chorismate, phen prephenate, 4hppyr 4-hydroxyphenylpyruvate, ty l-tyrosine, couma 4-coumarate, ppyr phenylpyruvate, phe l-phenylalanine, cinnm trans-cinnamate, cincoa cinnamoyl-CoA, 4cmcoa p-coumaroyl-CoA, malcoa malonyl-CoA, 2mlaacoa 2-methylacetoacetyl-CoA, ile l-isoleucine, pyr pyruvate, micit methylisocitrate, lac (R)-lactate, cit citrate, acacp acetyl-[acyl-carrier protein], aaccoa acetoacetyl-CoA, nag6p N-acetyl-d-glucosamine 6-phosphate, hmgcoa (S)-3-hydroxy-3-methylglutaryl-CoA, RES resveratrol
Paper: Genomic sequencing, genome-scale metabolic network reconstruction, and in silico flux analysis of the grape endophytic fungus Alternaria sp. MG1. Yao Lu, et al. Microb Cell Fact. 2019;18:13. PMC6345013, F4
Pathway figure: The role of cofactors in the biosynthesis of resveratrol
